Organism: Prosthecochloris aestuarii (strain DSM 271 / SK 413)

Sub-pathway: isopentenyl diphosphate from 1-deoxy-D-xylulose 5-phosphate
Step 1 of 6: 1-deoxy-D-xylulose 5-phosphate reductoisomerase, gene dxr (Paes_0121), UniProt B4S387, EC 1.1.1.267
  1-deoxy-D-xylulose 5-phosphate + NADPH + H(+) => 2-C-methyl-D-erythritol 4-phosphate + NADP(+) [RHEA:13717]
  Cofactors: Mg(2+), Mn(2+)
  Function: Catalyzes the NADPH-dependent rearrangement and reduction of 1-deoxy-D-xylulose-5-phosphate (DXP) to 2-C-methyl-D-erythritol 4-phosphate (MEP).
  Evidence for the pathway: by sequence model
Step 2 of 6: 2-C-methyl-D-erythritol 4-phosphate cytidylyltransferase, gene ispD (Paes_1464), UniProt B4S8U7, EC 2.7.7.60
  2-C-methyl-D-erythritol 4-phosphate + CTP + H(+) = 4-CDP-2-C-methyl-D-erythritol + diphosphate [RHEA:13429]
  Evidence for the pathway: by sequence model
Step 3 of 6: 4-diphosphocytidyl-2-C-methyl-D-erythritol kinase, gene ispE (Paes_1591), UniProt B4S9D9, EC 2.7.1.148
  4-CDP-2-C-methyl-D-erythritol + ATP = 4-CDP-2-C-methyl-D-erythritol 2-phosphate + ADP + H(+) [RHEA:18437]
  Evidence for the pathway: by sequence model
Step 4 of 6: 2-C-methyl-D-erythritol 2,4-cyclodiphosphate synthase, gene ispF (Paes_0552), UniProt B4S5L1, EC 4.6.1.12
  4-CDP-2-C-methyl-D-erythritol 2-phosphate = 2-C-methyl-D-erythritol 2,4-cyclic diphosphate + CMP [RHEA:23864]
  Cofactors: a divalent metal cation
  Evidence for the pathway: by sequence model
Step 6 of 6: 4-hydroxy-3-methylbut-2-enyl diphosphate reductase, gene ispH (Paes_0419), UniProt B4S4X8, EC 1.17.7.4
  isopentenyl diphosphate + 2 oxidized [2Fe-2S]-[ferredoxin] + H2O = (2E)-4-hydroxy-3-methylbut-2-enyl diphosphate + 2 reduced [2Fe-2S]-[ferredoxin] + 2 H(+) [RHEA:24488]
  dimethylallyl diphosphate + 2 oxidized [2Fe-2S]-[ferredoxin] + H2O = (2E)-4-hydroxy-3-methylbut-2-enyl diphosphate + 2 reduced [2Fe-2S]-[ferredoxin] + 2 H(+) [RHEA:24825]
  Cofactors: [4Fe-4S] cluster
  Function: Catalyzes the conversion of 1-hydroxy-2-methyl-2-(E)-butenyl 4-diphosphate (HMBPP) into a mixture of isopentenyl diphosphate (IPP) and dimethylallyl diphosphate (DMAPP). Acts in the terminal step of the DOXP/MEP pathway for isoprenoid precursor biosynthesis.
  Evidence for the pathway: by sequence model

Pathway: isopentenyl diphosphate biosynthesis via DXP pathway (isoprenoid biosynthesis) in Prosthecochloris aestuarii (strain DSM 271 / SK 413).
